Reaction: 3 Hydroxyphenylbutanoic acid + CoA = 3 Hydroxyphenylbutanoyl CoA + H2O
Not balanced or not checked.
Compounds:
- 3 Hydroxyphenylbutanoic acid (MNXM1092451; biggM:R_3hpba)
- CoA (MNXM727276; chebi:57287), C21H32N7O16P3S, charge -4, SMILES CC(C)(COP(=O)([O-])OP(=O)([O-])OC[C@H]1O[C@@H](N2C=NC3=C2N=CN=C3N)[C@H](O)[C@@H]1OP(=O)([O-])[O-])[C@@H](O)C(=O)NCCC(=O)NCCS
- 3 Hydroxyphenylbutanoyl CoA (MNXM1092452; biggM:R_3hpbcoa)
- H2O (WATER; mnx:WATER), H2O, charge 0, SMILES [H]O[H]

The same reaction in each source database:
- BiGG: Coenzyme A + H+ + 3 Hydroxyphenylbutanoic acid = H2O H2O + 3 Hydroxyphenylbutanoyl CoA

Names: R hydroxy phenyl acyl CoA thioesterase Phenyl C40

Source identifiers: BiGG RHACOAEP40
MetaNetX MNXR162559
